Curated chemical-gene interactions, Comparative Toxicogenomics Database
Organism: Mus musculus

The compound results in decreased activity of protein:
- Ache, Cat, Gpt (PMID 31991143)

The compound results in decreased expression of protein:
- Chat, Chrna7 (PMID 31991143)

Effects on cell and tissue processes:
- the compound results in decreased L-aspartate:2-oxoglutarate aminotransferase activity, in Prefrontal Cortex (PMID 31991143)
- the compound results in decreased L-aspartate:2-oxoglutarate aminotransferase activity, in Hippocampus (PMID 31991143)
- the compound results in increased protein oxidation, in Olfactory Bulb (PMID 31991143)
- the compound results in increased protein oxidation, in Corpus Striatum (PMID 31991143)
- the compound results in increased protein oxidation, in Cerebral Cortex (PMID 31991143)
- the compound results in increased protein oxidation, in Hippocampus (PMID 31991143)

Compound: glyphosate, isopropyl amine salt (MeSH C510942)
